rpsP-ylqC
Bacillus subtilis 168, DBTBS 4.1

Genes
Genes Synonyms Direction Genome position Function COG ID
rpsP
+ 1673620..1673892 COG0228J
ylqC
+ 1673892..1674137 COG1837R

Operon evidence: Genome analysis
Reference: Honda K, et al. (1993)

Promoters

No Data

Terminator

Terminator sequence Absolute position Position from stop codon Free energy [kcal/mol] Downstream of
TAAAAGGGAGAGGGCCGGCACCTCCCCTTTTTTTACACGCAA
     >>>>>>>>       <<<<<<<
1674140..1674161
3..24
-11.9
ylqC
